Pathway: adenosylcobalamin biosynthesis
Organism: Chlorobaculum parvum (strain DSM 263 / NCIMB 8327) (Chlorobium vibrioforme subsp. thiosulfatophilum)

Class: Cofactor biosynthesis

Sub-pathway: adenosylcobalamin from cob(II)yrinate a,c-diamide
Step 7 of 7: Adenosylcobinamide-GDP ribazoletransferase, gene cobS (Cpar_1171), UniProt B3QNS4, EC 2.7.8.26
  alpha-ribazole + adenosylcob(III)inamide-GDP = adenosylcob(III)alamin + GMP + H(+) [RHEA:16049]
  alpha-ribazole 5'-phosphate + adenosylcob(III)inamide-GDP = adenosylcob(III)alamin 5'-phosphate + GMP + H(+) [RHEA:23560]
  Cofactors: Mg(2+)
  Location: Cell inner membrane; Multi-pass membrane protein
  Function: Joins adenosylcobinamide-GDP and alpha-ribazole to generate adenosylcobalamin (Ado-cobalamin). Also synthesizes adenosylcobalamin 5'-phosphate from adenosylcobinamide-GDP and alpha-ribazole 5'-phosphate.
  Evidence for the pathway: by sequence model
